MOGS deficiency
KEGG variant 7841v1, Homo sapiens
Type: Loss of function
Gene: MOGS  mannosyl-oligosaccharide glucosidase

Variations:
  mutations; OmimVar: 601336

Networks:
  N-Glycan biosynthesis (nt06015)

Diseases:
  Congenital disorders of glycosylation type II (H00119)

References:
  Sadat MA et al. Glycosylation, hypogammaglobulinemia, and resistance to viral infections. N Engl J Med 370:1615-1625 (2014) doi:10.1056/NEJMoa1302846
